Lactoylglutathione lyase (GLO1, UniProt Q04760)

Organism: Homo sapiens
Cofactors: 2 Zinc (II) ion
EC: 4.4.1.5
Copies in the complex: 2

Function
Catalyzes the conversion of hemimercaptal, formed from methylglyoxal and glutathione, to S-lactoylglutathione. Involved in the regulation of TNF-induced transcriptional activity of NF-kappa-B.

Reactions catalysed
S-Lactoylglutathione <=> Glutathione + Pyruvaldehyde